# MPG (N-methylpurine DNA glycosylase)

Organism: Homo sapiens
Source: UbiBrowser, known E3 ligase substrates

E3 family: Other

Substrates (8):
- UBE2D1 (ubiquitin conjugating enzyme E2 D1): PMID 21296087
- IGBP1 (immunoglobulin binding protein 1): PMID 22613722
- PPP2CA (protein phosphatase 2 catalytic subunit alpha): PMID 25207814
- PTPA (protein phosphatase 2 phosphatase activator): PMID 25207814
- HMG20B (high mobility group 20B): PMID 28760657
- STK36 (serine/threonine kinase 36): PMID 25278022
- PPP2CB (protein phosphatase 2 catalytic subunit beta): PMID 22199232
- PRM2 (protamine 2): PMID 22199232
